# 5-Carboxy-1-(5-O-phospho-beta-D-ribofuranosyl)pyridin-1-ium-3-carbonyl adenylate + [Protein]-L-cysteine <=> AMP + [Protein]-S-[5-carboxy-1-(5-O-phosphono-beta-D-ribofuranosyl)pyridin-1-ium-3-carbonyl]-L-cysteine
KEGG reaction R12060

Equation:
5-Carboxy-1-(5-O-phospho-beta-D-ribofuranosyl)pyridin-1-ium-3-carbonyl adenylate + [Protein]-L-cysteine <=> AMP + [Protein]-S-[5-carboxy-1-(5-O-phosphono-beta-D-ribofuranosyl)pyridin-1-ium-3-carbonyl]-L-cysteine

Compounds:
* AMP (C00020, C10H14N5O7P)
* [Protein]-L-cysteine (C02743, C4H6N2O2SR2)
* 5-Carboxy-1-(5-O-phospho-beta-D-ribofuranosyl)pyridin-1-ium-3-carbonyl adenylate (C21877, C22H27N6O17P2)
* [Protein]-S-[5-carboxy-1-(5-O-phosphono-beta-D-ribofuranosyl)pyridin-1-ium-3-carbonyl]-L-cysteine (C21880, C16H19N3O12PSR2)

Substrate-product pairs:
* [Protein]-L-cysteine / [Protein]-S-[5-carboxy-1-(5-O-phosphono-beta-D-ribofuranosyl)pyridin-1-ium-3-carbonyl]-L-cysteine (RC00004)
* AMP / 5-Carboxy-1-(5-O-phospho-beta-D-ribofuranosyl)pyridin-1-ium-3-carbonyl adenylate (RC00070)

Enzymes:
* intrinsic cysteine-dependent pyridinium-3,5-bisthiocarboxylic acid mononucleotide synthase (EC 4.4.1.37)

Orthologs:
* cysteine-dependent pyridinium-3,5-bisthiocarboxylic acid mononucleotide synthase (larE, K06864)

Comment:
* the second step of three-step reaction (see R12062, R12059+R12060+R12061)
